CPD-405 (cpd24463) in ModelSEED biochemistry

formula C8H14NO8PR2, charge 0; SMILES *C(=O)OC[C@H](COP(=O)([O-])OCC[NH2+]C)OC(*)=O

Synonyms: a phosphatidyl-N-methylethanolamine

MetaCyc CPD-405; BiGG ptdmeeta_SC

Formed in:
- S-Adenosyl-L-methionine + L-1-PHOSPHATIDYL-ETHANOLAMINE <=> S-Adenosyl-homocysteine + H+ + CPD-405 (rxn17417, EC 2.1.1.17)
- CDP-N-methylethanolamine + 1,2-Diacyl-sn-glycerol <=> CMP + H+ + CPD-405 (rxn26756, EC 2.7.8.-)
Consumed in:
- S-Adenosyl-L-methionine + CPD-405 <=> S-Adenosyl-homocysteine + H+ + CPD-160 (rxn17432, EC 2.1.1.71)